Curated chemical-gene interactions, Comparative Toxicogenomics Database
Organism: Homo sapiens

Interactions in context:
- LYPD6 gene SNP affects the susceptibility to the compound (PMID 25622337)

Effects on cell and tissue processes:
- the compound inhibits the reaction [Methotrexate results in increased positive regulation of apoptotic process], in MCF-7 Cells (PMID 23675469)
- the compound inhibits the reaction [Methotrexate results in increased positive regulation of apoptotic process], in Breast, Epithelial Cells, Cell Line, Tumor (PMID 23675469)
- the compound inhibits the reaction [Methotrexate results in increased positive regulation of apoptotic process], in HT29 Cells (PMID 23675469)
- the compound inhibits the reaction [Methotrexate results in increased positive regulation of cell death], in Caco-2 Cells (PMID 23675469)
- the compound inhibits the reaction [Methotrexate results in increased positive regulation of cell death], in Bone and Bones, Cell Line, Tumor (PMID 23675469)
- the compound results in increased positive regulation of oxygen metabolic process, in Bone and Bones, Cell Line, Tumor (PMID 23675469)
- the compound results in increased positive regulation of oxygen metabolic process, in MCF-7 Cells (PMID 23675469)

Compound: Tetramethylphenylenediamine (MeSH D013772)
